MNXR163375: naringenin,[reduced NADPH---hemoprotein reductase]:oxygen oxidoreductase

Reaction: 2 [Reduced NADPH---hemoprotein reductase] + 2 O2 + (2S)-naringenin = 2 [Oxidized NADPH---hemoprotein reductase] + (2S)-dihydrotricetin + 2 H2O
Not balanced or not checked.
Compounds:
- [Reduced NADPH---hemoprotein reductase] (MNXM728239; keggC:C03024)
- O2 (MNXM735438; chebi:15379), O2, charge 0, SMILES O=O
- (2S)-naringenin (MNXM738152; chebi:17846), C15H12O5, charge 0, SMILES O=C1C[C@@H](C2=CC=C(O)C=C2)OC2=CC(O)=CC(O)=C12
- [Oxidized NADPH---hemoprotein reductase] (MNXM729103; keggC:C03161)
- (2S)-dihydrotricetin (MNXM739729; chebi:48026), C15H12O7, charge 0, SMILES O=C1C[C@@H](C2=CC(O)=C(O)C(O)=C2)OC2=C1C(O)=CC(O)=C2
- H2O (WATER; mnx:WATER), H2O, charge 0, SMILES [H]O[H]
EC numbers: 1.14.14.81 (flavonoid 3',5'-hydroxylase)

The same reaction in each source database:
- KEGG R02443 (naringenin,[reduced NADPH---hemoprotein reductase]:oxygen oxidoreductase): Naringenin + 2 [Reduced NADPH---hemoprotein reductase] + 2 Oxygen <=> Pentahydroxyflavanone + 2 [Oxidized NADPH---hemoprotein reductase] + 2 H2O
